IGA Glomerulonephritis
Organism: Homo sapiens
Source: DisGeNet, disease

Members (34):
- ACE, AGT, AURKB, C1QA, C1QB, C2, CARD9, CD163, CD44, CFHR1, CFHR3, CORO1C, DEFA5, FOXM1, GPR183, HLA-DQB1, HPSE, KIF15, LAIR1, LAPTM5, LHFPL2, MAN2B1, MERTK, MS4A6A, PLAU, PRC1, SLC43A3, SPRY2, ST6GALNAC2, TGFB1, TIMP1, TNFSF13, VAV3, VSIG4